MNXR156360: 3-alpha-iso-pravastatin exit into portal blood

Reaction: 3-alpha-iso-pravastatin (MNXM1091850) [side 1] = 3-alpha-iso-pravastatin (MNXM1091850) [side 2]
Mass and charge balanced. Transport between compartments.
Compounds:
- 3-alpha-iso-pravastatin (MNXM1091850; biggM:3ispvs)

The same reaction in each source database:
- BiGG 3ISPVSitr: 3-alpha-iso-pravastatin [cytosol] = 3-alpha-iso-pravastatin [endoplasmic reticulum]
- BiGG 3ISPVStep (3-alpha-iso-pravastatin exit into portal blood): 3-alpha-iso-pravastatin [extracellular] = 3-alpha-iso-pravastatin [cytosol]
- BiGG EX_3ispvs_e (Exchange reaction for 3-alpha-iso-pravastatin in portal blood): 3-alpha-iso-pravastatin [model boundary] = 3-alpha-iso-pravastatin [extracellular]
